IlvY - Shewanellaceae
Shewanellaceae, RegPrecise 3

Biological process: Branched-chain amino acid biosynthesis
Effector: Acetohydroxybutyrate; 2-Acetolactate
Regulator family: LysR
Regulator type: Transcription factor
Regulation mode: activator (repressor)
Genomes: Shewanella sp MR-4 (2 genes); Shewanella sp MR-7 (2 genes); Shewanella sp ANA-3 (2 genes); Shewanella oneidensis MR-1 (2 genes); Shewanella piezotolerans WP3 (2 genes); Shewanella denitrificans OS217 (2 genes); Shewanella frigidimarina NCIMB 400 (2 genes); Shewanella putrefaciens CN-32 (2 genes); Shewanella loihica PV-4 (2 genes); Shewanella baltica OS155 (2 genes); Shewanella amazonensis SB2B (2 genes); Shewanella sp W3-18-1 (2 genes); Shewanella woodyi ATCC 51908 (2 genes); Shewanella pealeana ATCC 700345 (2 genes); Shewanella sediminis HAW-EB3 (2 genes); Shewanella halifaxensis HAW-EB4 (2 genes)
Most common sites: ATTGCTTAAAATGATAT, ATATCATTTTAAGCAAT, ATATCATTTTAAGCAAC, GTTGCTTAAAATGATAT, ATTGCATAAAACGCAAT, ATTGCGTTTTATGCAAT

Regulated gene orthologs, most conserved first:
- ilvC (Ketol-acid reductoisomerase (EC 1.1.1.86)): 16 of 16 genomes (Shewmr4_0361, Shewmr7_3665, Shewana3_0355, SO_4349, swp_0358, Sden_3415, Sfri_0421, Sputcn32_3615, Shew_0288, Sbal_4032, Sama_3282, Sputw3181_3755, Swoo_0441, Spea_0344, Ssed_4166, Shal_3945)
- ilvY (HTH-type transcriptional regulator IlvY): 16 of 16 genomes (Shewmr4_0360, Shewmr7_3666, Shewana3_0354, SO_4350, swp_0357, Sden_3416, Sfri_0420, Sputcn32_3616, Shew_0287, Sbal_4033, Sama_3283, Sputw3181_3756, Swoo_0440, Spea_0343, Ssed_4167, Shal_3946)
